Myosin
Organism: Homo sapiens
Source: UniProt keyword, keyword

Members (51):
- MYH1, MYH10, MYH11, MYH13, MYH14, MYH15, MYH2, MYH3, MYH4, MYH6, MYH7, MYH7B, MYH8, MYH9, MYL1, MYL11, MYL12A, MYL12B, MYL2, MYL3, MYL4, MYL5, MYL6, MYL6B, MYL7, MYL9, MYO10, MYO15A, MYO15B, MYO16, MYO18A, MYO18B, MYO19, MYO1A, MYO1B, MYO1C, MYO1D, MYO1E, MYO1F, MYO1G, MYO1H, MYO3A, MYO3B, MYO5A, MYO5B, MYO5C, MYO6, MYO7A, MYO7B, MYO9A
- MYO9B